microRNA: hsa-miR-3192-3p
Species: Homo sapiens
Database: miRTarBase
Content: experimentally tested microRNA to target interactions; genes are those of the organism named

Weak evidence from HITS-CLIP, PMID 19536157 (6):
FXR1, NUDT7, POLL, STAC, VMA12, VPS53

Weak evidence from HITS-CLIP, PMID 23313552 (3):
NRIP1 MICB L1CAM

Weak evidence from HITS-CLIP, PMID 23824327 (16):
BMPR1A DNAAF10 ELK1 FOXN3 FPR1 KLHL14 PAQR3 PRP4K PRSS21 RAB30 RCAN3 RUSC2 TMEM167A TRIM10 TRIM44 WNK3

Weak evidence from HITS-CLIP, PMID 27418678 (2):
- TMEM213 (transmembrane protein 213)
- REEP1 (receptor accessory protein 1)

Weak evidence from PAR-CLIP, PMID 20371350 (3):
- IKZF4 (IKAROS family zinc finger 4)
- PTP4A1 (protein tyrosine phosphatase 4A1)
- ZNF480 (zinc finger protein 480)

Weak evidence from PAR-CLIP, PMID 21572407 (9):
- MFAP3 (microfibril associated protein 3)
- MIS18A (MIS18 kinetochore protein A)
- NUCKS1 (nuclear casein kinase and cyclin dependent kinase substrate 1)
- SH3GLB1 (SH3 domain containing GRB2 like, endophilin B1)
- ARHGAP12 (Rho GTPase activating protein 12)
- CFL2 (cofilin 2)
- HOXA3 (homeobox A3)
- SERP1 (stress associated endoplasmic reticulum protein 1)
- HOXA10 (homeobox A10)

Weak evidence from PAR-CLIP, PMID 22012620 (6):
MALT1 ADD2 ZNF431 CASP16P IYD HACD3

Weak evidence from PAR-CLIP, PMID 22100165 (3):
- PIP5K1A (phosphatidylinositol-4-phosphate 5-kinase type 1 alpha)
- LSM8 (LSM8 homolog, U6 small nuclear RNA associated)
- STK17A (serine/threonine kinase 17a)

Weak evidence from PAR-CLIP, PMID 22291592 (1):
SLC1A5

Weak evidence from PAR-CLIP, PMID 23446348 (2):
- TRIQK (triple QxxK/R motif containing)
- OSBPL3 (oxysterol binding protein like 3)

Weak evidence from PAR-CLIP, PMID 23592263 (6):
- ATP5MC3 (ATP synthase membrane subunit c locus 3)
- BCL2L11 (BCL2 like 11)
- CORO7 (coronin 7)
- LPP (LIM domain containing preferred translocation partner in lipoma)
- MYL9 (myosin light chain 9)
- UQCRH (ubiquinol-cytochrome c reductase hinge protein)

Weak evidence from PAR-CLIP, PMID 24398324 (1):
BTG2

Weak evidence from PAR-CLIP, PMID 27292025 (2):
- CTDSP2 (CTD small phosphatase 2)
- AFG2A (AAA ATPase AFG2A)
